Reaction: 3,15-acetyldeoxynivalenol (MNXM163176) + a reduced flavin (MNXM728238) + O2 (MNXM735438) = 3,15-diacetylnivalenol (MNXM164191) + an oxidized flavin (MNXM729100) + H2O (WATER)
Not balanced or not checked.
Compounds:
- 3,15-acetyldeoxynivalenol (MNXM163176; metacycM:CPD-18418), C19H24O8, charge 0, SMILES CC(=O)OC[C@]12[C@H](O)C(=O)C(C)=C[C@H]1O[C@@H]1[C@H](OC(C)=O)C[C@@]2(C)C12CO2
- a reduced flavin (MNXM728238; chebi:62787), C12H11N4O2*, charge 0, SMILES [*]N1C2=CC(C)=C(C)C=C2NC2=C1NC(=O)NC2=O
- O2 (MNXM735438; chebi:15379), O2, charge 0, SMILES O=O
- 3,15-diacetylnivalenol (MNXM164191; metacycM:CPD-18422), C19H24O9, charge 0, SMILES CC(=O)OC[C@]12[C@H](O)C(=O)C(C)=C[C@H]1O[C@@H]1[C@H](OC(C)=O)[C@@H](O)[C@@]2(C)C12CO2
- an oxidized flavin (MNXM729100; chebi:60531), C12H8N4O2*, charge -1, SMILES [*]N1C2=CC(C)=C(C)C=C2N=C2C(=O)[N-]C(=O)N=C21
- H2O (WATER; mnx:WATER), H2O, charge 0, SMILES [H]O[H]

The same reaction in each source database:
- MetaCyc: 3,15-acetyldeoxynivalenol + a reduced [NADPH-hemoprotein reductase] + dioxygen => 3,15-diacetylnivalenol + an oxidized [NADPH-hemoprotein reductase] + H2O

Names: 3,15-acetyldeoxynivalenol 4-hydroxylase
EC numbers: 1.14.14
Source identifiers: MetaCyc RXN-17051
MetaNetX MNXR120616
